Pathway figure: Downregulation of a GPCR by Beta-Arrestin2-mediated Switch from an Endosomal to a TGN Recycling Pathway
Paper: Downregulation of a GPCR by β-Arrestin2-mediated Switch from an Endosomal to a TGN Recycling Pathway. Nazish Abdullah, et al. Cell Rep. ;17(11):2966-2978. PMC5161243, Fig. 7
Automatic matches of the figure's words to Homo sapiens gene names (unchecked): GIP, AR, GIPR

Caption: (A) GIPR is recycled constitutively by the fast TR recycling pathway (black arrows). Upon GIP stimulation, the GIPR is sorted to the slower TGN pathway (blue arrows). This redistribution of recycling pathways results in a dynamic reduction of GIPR from the plasma membrane. The redistribution of GIPR from TR to TGN pathway is regulated by β-arrestin2 (βA2) binding, which in turn is recruited in response to ligand binding and GRK mediated phosphorylation.(B) Downregulation of the GIPR-354Gln variant is by a similar dynamic sequestration mechanism, requiring GIP stimulation and βA2 targeting of the variant from the TR to the TGN recycling pathway. However, βA2 binding to the variant is independent of GRK phosphorylation.
